# Sin3b (transcriptional regulator, SIN3B (yeast))

Organism: Mus musculus
Source: TRRUST v2
Content: regulatory links found by sentence-based text mining and checked by hand

Repressed targets (1):
- Bmi1 (Bmi1 proto-oncogene, polycomb ring finger): PMID 25263442
